superpathway of mycolate biosynthesis (part 1 of 3)

Organisms with evidence: Homo sapiens, Arabidopsis thaliana, Streptomyces venezuelae ATCC 10712, Saccharomyces cerevisiae, Mycobacterium tuberculosis H37Rv, Escherichia coli str. K-12 substr. MG1655, Brassica napus
Source: MetaCyc
The source copy stores no step order; order and directions below are inferred from shared metabolites.

Identifier: PWY-6113
Pathway class: Fatty Acid Biosynthesis
Sub-pathways: fatty acid biosynthesis initiation (type I); palmitate biosynthesis I (type I fatty acid synthase); mycolate biosynthesis
Expected taxonomic range: Mycobacteriaceae

Reactions in order (part 1 of 3):
1. ATP + acetyl-CoA + hydrogencarbonate => ADP + phosphate + malonyl-CoA + H+ (EC 6.4.1.2; ACETYL-COA-CARBOXYLTRANSFER-RXN)
   enzyme: acetyl-CoA carboxylase [Homo sapiens], encoded by ACC1 (Q13085); located in cytoskeleton, cytosol, mitochondrion, cytoplasm, nucleolus
   enzyme: acetyl-CoA carboxylase [Homo sapiens], encoded by ACC2 (O00763); located in membrane, mitochondrion, nucleus, cytoplasm
   enzyme: acetyl-CoA carboxylase [Arabidopsis thaliana], encoded by ACC1 (At1g36160)
   enzyme: acetyl CoA carboxylase [Streptomyces venezuelae], encoded by jadJ (Q9XCV7); cofactors: biotin
   enzyme: acetyl-coenzyme A carboxylase, mitochondrial [Saccharomyces cerevisiae], encoded by HFA1 (YMR207C); cofactors: biotin
2. a dodecanoyl-[acp domain within a fatty acid synthase] + malonyl-CoA + H+ => a 3-oxotetradecanoyl-[acp domain within a fatty acid synthase] + CO2 + coenzyme A (EC 2.3.1.85, 2.3.1.86; RXN66-635)
   enzyme: 3-oxoacyl-[acp] synthase (type I fatty acid synthase), gene not recorded
   follows step 33
3. a 3-oxotetradecanoyl-[acp domain within a fatty acid synthase] + NADPH + H+ => a (3R)-3-hydroxytetradecanoyl-[acp domain within a fatty acid synthase] + NADP+ (EC 2.3.1.85, 2.3.1.86; RXN66-636)
   enzyme: 3-oxoacyl-[acp] reductase (type I fatty acid synthase), gene not recorded
4. a (3R)-3-hydroxytetradecanoyl-[acp domain within a fatty acid synthase] => a (2E)-tetradec-2-enoyl-[acp domain within a fatty acid synthase] + H2O (EC 2.3.1.85, 2.3.1.86; RXN66-637)
   enzyme: (3R)-3-hydroxyacyl-[acp] dehydratase (hydroxyacyl-thioester dehydratase type 2), gene not recorded
5. a (2E)-tetradec-2-enoyl-[acp domain within a fatty acid synthase] + NADPH + H+ => a myristoyl-[acp domain within a fatty acid synthase] + NADP+ (EC 2.3.1.86, 2.3.1.85; RXN66-638)
   enzyme: trans-2,3-dehydroacyl-[acp] reductase (type I fatty acid synthase), gene not recorded
6. a myristoyl-[acp domain within a fatty acid synthase] + malonyl-CoA + H+ => a 3-oxohexadecanoyl-[acp domain within a fatty acid synthase] + CO2 + coenzyme A (EC 2.3.1.85, 2.3.1.86; RXN66-639)
   enzyme: 3-oxoacyl-[acp] synthase (type I fatty acid synthase), gene not recorded
   follows step 1
7. a 3-oxohexadecanoyl-[acp domain within a fatty acid synthase] + NADPH + H+ => a (3R)-3-hydroxyhexadecanoyl-[acp domain within a fatty acid synthase] + NADP+ (EC 2.3.1.85, 2.3.1.86; RXN66-640)
   enzyme: 3-oxoacyl-[acp] reductase (type I fatty acid synthase), gene not recorded
8. a (3R)-3-hydroxyhexadecanoyl-[acp domain within a fatty acid synthase] => a (2E)-hexadec-2-enoyl-[acp domain within a fatty acid synthase] + H2O (EC 2.3.1.85, 2.3.1.86; RXN66-641)
   enzyme: (3R)-3-hydroxyacyl-[acp] dehydratase (hydroxyacyl-thioester dehydratase type 2), gene not recorded
9. a (2E)-hexadec-2-enoyl-[acp domain within a fatty acid synthase] + NADPH + H+ => a palmitoyl-[acp domain within a fatty acid synthase] + NADP+ (EC 2.3.1.85, 2.3.1.86; RXN66-642)
   enzyme: trans-2,3-dehydroacyl-[acp] reductase (type I fatty acid synthase), gene not recorded
10. a palmitoyl-[acp domain within a fatty acid synthase] + H2O => palmitate + a holo-[acyl carrier protein] domain within a fatty acid synthase + H+ (EC 3.1.2.14; RXN66-643)
   enzyme: palmitoyl-[acp] thioesterase [Homo sapiens], encoded by FASN (P49327); located in cytoplasm, plasma membrane (sensu Animalia), cytosol, Golgi apparatus, mitochondrion
11. a palmitoyl-[acp domain within a fatty acid synthase] + coenzyme A => palmitoyl-CoA + a holo-[acyl carrier protein] domain within a fatty acid synthase (EC 2.3.1.-; RXN66-644)
   enzyme: palmitoyl transacylase [Saccharomyces cerevisiae], encoded by FAS1 (YKL182W)
   follows step 9
12. a dodecanoyl-[acp domain within a fatty acid synthase] + H2O => a holo-[acyl carrier protein] domain within a fatty acid synthase + laurate + H+ (EC 3.1.2.21; RXN66-634)
   no enzyme is linked to this step in the database
   follows step 33
13. a holo-[acyl carrier protein] domain within a fatty acid synthase + acetyl-CoA => an acetyl-[acp domain within a fatty acid synthase] + coenzyme A (EC 2.3.1.85, 2.3.1.86; RXN66-610)
   enzyme: acetyl-CoA:[acyl-carrier protein] transacylase [Saccharomyces cerevisiae], encoded by FAS1 (YKL182W)
   enzyme: acetyl-CoA:[acyl-carrier protein] transacylase [Homo sapiens], encoded by FASN (P49327); located in cytoplasm, plasma membrane (sensu Animalia), cytosol, Golgi apparatus, mitochondrion
   follows step 10, 11, 34
14. malonyl-CoA + an acetyl-[acp domain within a fatty acid synthase] + H+ => an acetoacetyl-[acp domain within a fatty acid synthase] + coenzyme A + CO2 (EC 2.3.1.86, 2.3.1.85; RXN66-613)
   enzyme: acetoacetyl-[acp] synthase [Homo sapiens], encoded by FASN (P49327); located in cytoplasm, plasma membrane (sensu Animalia), cytosol, Golgi apparatus, mitochondrion
   enzyme: acetoacetyl-[acp] synthase [Saccharomyces cerevisiae], encoded by FAS2 (YPL231W)
   follows step 1
15. an acetoacetyl-[acp domain within a fatty acid synthase] + NADPH + H+ => a (3R)-3-hydroxybutanoyl-[acp domain within a fatty acid synthase] + NADP+ (EC 2.3.1.85, 2.3.1.86; RXN66-614)
   enzyme: 3-oxoacyl-[acp] reductase (type I fatty acid synthase), gene not recorded
16. a (3R)-3-hydroxybutanoyl-[acp domain within a fatty acid synthase] => a (2E)-but-2-enoyl-[acp domain within a fatty acid synthase] + H2O (EC 2.3.1.85, 2.3.1.86; RXN66-616)
   enzyme: (3R)-3-hydroxyacyl-[acp] dehydratase (hydroxyacyl-thioester dehydratase type 2), gene not recorded
17. a (2E)-but-2-enoyl-[acp domain within a fatty acid synthase] + NADPH + H+ => a butanoyl-[acp domain within a fatty acid synthase] + NADP+ (EC 2.3.1.86, 2.3.1.85; RXN66-617)
   enzyme: trans-2,3-dehydroacyl-[acp] reductase (type I fatty acid synthase), gene not recorded
18. a butanoyl-[acp domain within a fatty acid synthase] + malonyl-CoA + H+ => a 3-oxohexanoyl-[acp domain within a fatty acid synthase] + CO2 + coenzyme A (EC 2.3.1.85, 2.3.1.86; RXN66-618)
   enzyme: 3-oxoacyl-[acp] synthase (type I fatty acid synthase), gene not recorded
   follows step 1
19. a 3-oxohexanoyl-[acp domain within a fatty acid synthase] + NADPH + H+ => a (3R)-3-hydroxyhexanoyl-[acp domain within a fatty acid synthase] + NADP+ (EC 2.3.1.85, 2.3.1.86; RXN66-619)
   enzyme: 3-oxoacyl-[acp] reductase (type I fatty acid synthase), gene not recorded
20. a (3R)-3-hydroxyhexanoyl-[acp domain within a fatty acid synthase] => a (2E)-hex-2-enoyl-[acp domain within a fatty acid synthase] + H2O (EC 2.3.1.85, 2.3.1.86; RXN66-620)
   enzyme: (3R)-3-hydroxyacyl-[acp] dehydratase (hydroxyacyl-thioester dehydratase type 2), gene not recorded
21. a (2E)-hex-2-enoyl-[acp domain within a fatty acid synthase] + NADPH + H+ => a hexanoyl-[acp domain within a fatty acid synthase] + NADP+ (EC 2.3.1.86, 2.3.1.85; RXN66-621)
   enzyme: trans-2,3-dehydroacyl-[acp] reductase (type I fatty acid synthase), gene not recorded
22. a hexanoyl-[acp domain within a fatty acid synthase] + malonyl-CoA + H+ => a 3-oxooctanoyl-[acp domain within a fatty acid synthase] + CO2 + coenzyme A (EC 2.3.1.85, 2.3.1.86; RXN66-622)
   enzyme: 3-oxoacyl-[acp] synthase (type I fatty acid synthase), gene not recorded
   follows step 1
23. a 3-oxooctanoyl-[acp domain within a fatty acid synthase] + NADPH + H+ => a (3R)-3-hydroxyoctanoyl-[acp domain within a fatty acid synthase] + NADP+ (EC 2.3.1.85, 2.3.1.86; RXN66-623)
   enzyme: 3-oxoacyl-[acp] reductase (type I fatty acid synthase), gene not recorded
24. a (3R)-3-hydroxyoctanoyl-[acp domain within a fatty acid synthase] => a (2E)-oct-2-enoyl-[acp domain within a fatty acid synthase] + H2O (EC 2.3.1.85, 2.3.1.86; RXN66-624)
   enzyme: (3R)-3-hydroxyacyl-[acp] dehydratase (hydroxyacyl-thioester dehydratase type 2), gene not recorded
25. a (2E)-oct-2-enoyl-[acp domain within a fatty acid synthase] + NADPH + H+ => an octanoyl-[acp domain within a fatty acid synthase] + NADP+ (EC 2.3.1.86, 2.3.1.85; RXN66-625)
   enzyme: trans-2,3-dehydroacyl-[acp] reductase (type I fatty acid synthase), gene not recorded
26. an octanoyl-[acp domain within a fatty acid synthase] + malonyl-CoA + H+ => a 3-oxodecanoyl-[acp domain within a fatty acid synthase] + CO2 + coenzyme A (EC 2.3.1.85, 2.3.1.86; RXN66-626)
   enzyme: 3-oxoacyl-[acp] synthase (type I fatty acid synthase), gene not recorded
   follows step 1
27. a 3-oxodecanoyl-[acp domain within a fatty acid synthase] + NADPH + H+ => a (3R)-3-hydroxydecanoyl-[acp domain within a fatty acid synthase] + NADP+ (EC 2.3.1.85, 2.3.1.86; RXN66-627)
   enzyme: 3-oxoacyl-[acp] reductase (type I fatty acid synthase), gene not recorded
28. a (3R)-3-hydroxydecanoyl-[acp domain within a fatty acid synthase] => a (2E)-dec-2-enoyl-[acp domain within a fatty acid synthase] + H2O (EC 2.3.1.85, 2.3.1.86; RXN66-628)
   enzyme: (3R)-3-hydroxyacyl-[acp] dehydratase (hydroxyacyl-thioester dehydratase type 2), gene not recorded
29. a (2E)-dec-2-enoyl-[acp domain within a fatty acid synthase] + NADPH + H+ => a decanoyl-[acp domain within a fatty acid synthase] + NADP+ (EC 2.3.1.86, 2.3.1.85; RXN66-629)
   enzyme: trans-2,3-dehydroacyl-[acp] reductase (type I fatty acid synthase), gene not recorded
30. a decanoyl-[acp domain within a fatty acid synthase] + malonyl-CoA + H+ => a 3-oxododecanoyl-[acp domain within a fatty acid synthase] + CO2 + coenzyme A (EC 2.3.1.85, 2.3.1.86; RXN66-630)
   enzyme: 3-oxoacyl-[acp] synthase (type I fatty acid synthase), gene not recorded
   follows step 1
31. a 3-oxododecanoyl-[acp domain within a fatty acid synthase] + NADPH + H+ => a (3R)-3-hydroxydodecanoyl-[acp domain within a fatty acid synthase] + NADP+ (EC 2.3.1.85, 2.3.1.86; RXN66-631)
   enzyme: 3-oxoacyl-[acp] reductase (type I fatty acid synthase), gene not recorded
32. a (3R)-3-hydroxydodecanoyl-[acp domain within a fatty acid synthase] => a (2E)-dodec-2-enoyl-[acp domain within a fatty acid synthase] + H2O (EC 2.3.1.85, 2.3.1.86; RXN66-632)
   enzyme: (3R)-3-hydroxyacyl-[acp] dehydratase (hydroxyacyl-thioester dehydratase type 2), gene not recorded
33. a (2E)-dodec-2-enoyl-[acp domain within a fatty acid synthase] + NADPH + H+ => a dodecanoyl-[acp domain within a fatty acid synthase] + NADP+ (EC 2.3.1.86, 2.3.1.85; RXN66-633)
   enzyme: trans-2,3-dehydroacyl-[acp] reductase (type I fatty acid synthase), gene not recorded
34. a dodecanoyl-[acp domain within a fatty acid synthase] + coenzyme A => lauroyl-CoA + a holo-[acyl carrier protein] domain within a fatty acid synthase (EC 2.3.1.-; RXN-21717)
   no enzyme is linked to this step in the database
35. lauroyl-CoA + a malonyl-[acp] + H+ => coenzyme A + a 3-oxotetradecanoyl-[acp] + CO2 (EC 2.3.1.301; RXN1G-460)
   enzyme: 3-oxoacyl-[acp] synthase, gene not recorded
36. a 3-oxotetradecanoyl-[acp] + NADPH + H+ => a (3R)-3-hydroxytetradecanoyl-[acp] + NADP+ (EC 1.1.1.100; RXN-9536)
   enzyme: (R)-3-hydroxymyristoyl-[acp] reductase [Mycobacterium tuberculosis], encoded by fas (P95029)
   enzyme: (R)-3-hydroxymyristoyl-[acyl-carrier-protein]:NADP+ oxidoreductase [Arabidopsis thaliana], encoded by AT1G24360 (At1g24360); located in chloroplast stroma
   enzyme: 3-oxotetradecanoyl-[acyl-carrier protein] reductase [Homo sapiens], encoded by CBR4 (Q8N4T8) + HSD17B8 (Q92506); located in mitochondrial lumen, mitochondrion
37. a (3R)-3-hydroxytetradecanoyl-[acp] => a (2E)-tetradec-2-enoyl-[acp] + H2O (EC 4.2.1.59; RXN-9537)
   enzyme: (R)3-hydroxymyristoyl-[acp]-[acyl-carrier protein]hydro-lyase (trans-tetradeca-2-enoyl-[acyl-carrier-protein]-forming), gene not recorded (protein 3-hydroxyacyl-ACP dehydrase monomer)
   enzyme: (3R)-3-hydroxytetradecanoyl-[acp] dehydratase [Homo sapiens], encoded by HTD2 (P86397); located in mitochondrion, nucleolus
   enzyme: (R)-3-hydroxymyristoyl-[acp] dehydratase [Mycobacterium tuberculosis], encoded by fas (P95029)
   enzyme: (3R)-3-hydroxymyristoyl-[acyl-carrier protein] dehydratase [Escherichia coli], encoded by fabZ (b0180); located in cytosol
38. a (2E)-tetradec-2-enoyl-[acp] + NADH + H+ => a myristoyl-[acp] + NAD+ (EC 1.3.1.9; RXN-9662)
   enzyme: myristoyl-[acp] reductase [Brassica napus], encoded by enrA1 (Q93X66)
   enzyme: myristoyl-[acyl-carrier-protein] reductase [Escherichia coli], encoded by fabI (b1288); located in cytosol
   enzyme: myristoyl-[acp] reductase [Mycobacterium tuberculosis], encoded by fas (P95029)
39. a myristoyl-[acp] + a malonyl-[acp] + H+ => a 3-oxohexadecanoyl-[acp] + CO2 + a soluble [acyl-carrier protein] (EC 2.3.1.179, 2.3.1.41; RXN-9539)
   enzyme: β-ketopalmityl-[acp] synthase [Escherichia coli], encoded by fabB (b2323); located in cytosol
   enzyme: myristoyl-[acyl-carrier protein]:malonyl-[acyl-carrier protein] C-acyltransferase (decarboxylating) [Arabidopsis thaliana], encoded by KASI (At5g46290)
   enzyme: 3-oxo-palmitoyl-[acyl-carrier protein] synthase [Mycobacterium tuberculosis], encoded by fas (P95029)
40. a 3-oxohexadecanoyl-[acp] + NADPH + H+ => a (3R)-3-hydroxyhexadecanoyl-[acp] + NADP+ (EC 1.1.1.100; RXN-9540)
   enzyme: (R)-3-hydroxypalmitoyl-[acyl-carrier-protein]:NADP+ oxidoreductase [Arabidopsis thaliana], encoded by AT1G24360 (At1g24360); located in chloroplast stroma
   enzyme: (R)-3-hydroxypalmitoyl-[acp] reductase [Mycobacterium tuberculosis], encoded by fas (P95029)
41. a (3R)-3-hydroxyhexadecanoyl-[acp] => H2O + a (2E)-hexadec-2-enoyl-[acp] (EC 4.2.1.59; 4.2.1.61-RXN)
   enzyme: 3-hydroxypalmitoyl-[acp] dehydratase [Mycobacterium tuberculosis], encoded by fas (P95029)
   enzyme: (3R)-3-hydroxypalmitoyl-[acyl-carrier protein] dehydratase [Escherichia coli], encoded by fabZ (b0180); located in cytosol
42. a (2E)-hexadec-2-enoyl-[acp] + NADH + H+ => a palmitoyl-[acp] + NAD+ (EC 1.3.1.9; RXN-9663)
   enzyme: palmitoyl-[acp] reductase [Brassica napus], encoded by enrA1 (Q93X66)
   enzyme: palmitoyl-[acp] reductase [Mycobacterium tuberculosis], encoded by fas (P95029)
   enzyme: palmitoyl-[acyl-carrier-protein] reductase [Escherichia coli], encoded by fabI (b1288); located in cytosol
43. a palmitoyl-[acp] + a malonyl-[acp] + H+ => a 3-oxooctadecanoyl-[acp] + CO2 + a soluble [acyl-carrier protein] (EC 2.3.1.41; RXN-9632)
   enzyme: 3-ketostearoyl-[acp] synthase [Arabidopsis thaliana], encoded by KASII (At1g74960)
   enzyme: 3-oxo-stearoyl-[acyl-carrier protein] synthase [Mycobacterium tuberculosis], encoded by fas (P95029)
44. a 3-oxooctadecanoyl-[acp] + NADPH + H+ => a (3R)-3-hydroxyoctadecanoyl-[acp] + NADP+ (EC 1.1.1.100; RXN-9633)
   enzyme: (R)-3-hydroxystearoyl-[acp] reductase [Mycobacterium tuberculosis], encoded by fas (P95029)
   enzyme: (R)-3-hydroxystearoyl-[acyl-carrier-protein]:NADP+ oxidoreductase [Arabidopsis thaliana], encoded by AT1G24360 (At1g24360); located in chloroplast stroma
45. a (3R)-3-hydroxyoctadecanoyl-[acp] => a (2E)-octadec-2-enoyl-[acp] + H2O (EC 4.2.1.59; RXN-9634)
   enzyme: 3-hydroxystearoyl-[acyl-carrier protein] dehydratase [Mycobacterium tuberculosis], encoded by fas (P95029)
46. a (2E)-octadec-2-enoyl-[acp] + NADH + H+ => a stearoyl-[acp] + NAD+ (EC 1.3.1.9; RXN-9635)
   enzyme: stearoyl-[acp] reductase [Brassica napus], encoded by enrA1 (Q93X66)
   enzyme: steroyl-[acp] reductase [Mycobacterium tuberculosis], encoded by fas (P95029)
47. a malonyl-[acp] + a stearoyl-[acp] + H+ => a 3-oxoicosanoyl-[acp] + CO2 + a soluble [acyl-carrier protein] (EC 2.3.1.41; RXN1G-368)
   enzyme: 3-oxoicosanoyl-[acyl carrier protein] synthase [Mycobacterium tuberculosis], encoded by fas (P95029)
48. a 3-oxoicosanoyl-[acp] + NADPH + H+ => a (3R)-3-hydroxyicosanoyl-[acp] + NADP+ (EC 1.1.1.100; RXN1G-349)
   enzyme: 3-oxo-arachidoyl-[acp] reductase [Mycobacterium tuberculosis], encoded by fas (P95029)
49. a (3R)-3-hydroxyicosanoyl-[acp] => a (2E)-icos-2-enoyl-[acp] + H2O (EC 4.2.1.59; RXN1G-320)
   enzyme: 3-hydroxyarchidoyl-[acp] dehydrase [Mycobacterium tuberculosis], encoded by fas (P95029)
50. a (2E)-icos-2-enoyl-[acp] + NADH + H+ => an arachidoyl-[acp] + NAD+ (EC 1.3.1.9; RXN1G-395)
   enzyme: trans-eicos-2-enoyl-[acyl-carrier protein] reductase [Mycobacterium tuberculosis], encoded by fas (P95029)
51. a malonyl-[acp] + an arachidoyl-[acp] + H+ => a 3-oxodocosanoyl-[acp] + CO2 + a soluble [acyl-carrier protein] (EC 2.3.1.41; RXN1G-445)
   enzyme: 3-oxodocosanoyl-[acyl carrier protein] synthase [Mycobacterium tuberculosis], encoded by fas (P95029)
52. a 3-oxodocosanoyl-[acp] + NADPH + H+ => a (3R)-3-hydroxydocosanoyl-[acp] + NADP+ (EC 1.1.1.100; RXN1G-469)
   enzyme: 3-oxo-behenoyl-[acp] reductase [Mycobacterium tuberculosis], encoded by fas (P95029)
53. a (3R)-3-hydroxydocosanoyl-[acp] => a (2E)-docos-2-enoyl-[acp] + H2O (EC 4.2.1.M1; RXN1G-363)
   enzyme: (R)-3-hydroxybehenoyl-[acp] dehydratase [Mycobacterium tuberculosis], encoded by fas (P95029)
   enzyme: 3-hydroxybehenoyl-[acyl-carrier protein] dehydratase [Mycobacterium tuberculosis], encoded by hadA (Rv0635) + hadB (P96927)
54. a (2E)-docos-2-enoyl-[acp] => a (3Z)-docos-3-enoyl-[acp] (EC 5.3.3.14; RXN1G-30)
   enzyme: trans-docos-2-enoyl-[acp] isomerase, gene not recorded (protein 2-trans-enoyl-ACP isomerase)
   enzyme: trans-docos-2-enoyl-[acyl-carrier protein] isomerase [Mycobacterium tuberculosis], encoded by echA10, echA11
55. a (3Z)-docos-3-enoyl-[acp] + a malonyl-[acp] + H+ => a (5Z)-3-oxotetracos-5-enoyl-[acp] + a soluble [acyl-carrier protein] + CO2 (EC 2.3.1.293; RXN1G-26)
   enzyme: cis-delta5-3-oxo-C24:1-[acyl-carrier protein] synthase [Mycobacterium tuberculosis], encoded by kasA (Rv2245)
56. a (5Z)-3-oxotetracos-5-enoyl-[acp] + NADPH + H+ => a (3R,5Z)-3-hydroxytetracos-5-enoyl-[acp] + NADP+ (EC 1.1.1.M9; RXN1G-72)
   enzyme: cis-delta5-3-oxo-C24:1-[acp] reductase [Mycobacterium tuberculosis], encoded by fabG1 (MT1530)
57. a (3R,5Z)-3-hydroxytetracos-5-enoyl-[acp] => a (2E,5Z)-tetracosa-2,5-dienoyl-[acp] + H2O (EC 4.2.1.M1; RXN1G-27)
   enzyme: a  cis-delta5-3-hydroxyC24:1-[acyl-carrier protein] d [Mycobacterium tuberculosis], encoded by hadA (Rv0635) + hadB (P96927)
58. a (2E,5Z)-tetracosa-2,5-dienoyl-[acp] + NADH + H+ => a (5Z)-tetracos-5-enoyl-[acp] + NAD+ (EC 1.3.1.118; RXN1G-171)
   enzyme: trans-delta2-cis-delta5-C24:2-[acp]:NADH+ oxidoreductase [Mycobacterium tuberculosis], encoded by inhA (Rv1484)
59. a (5Z)-tetracos-5-enoyl-[acp] + a malonyl-[acp] + H+ => a (7Z)-3-oxohexacos-7-enoyl-[acp] + a soluble [acyl-carrier protein] + CO2 (EC 2.3.1.293; RXN1G-306)
   enzyme: cis-delta7-3-oxo-C26:1-[acyl-carrier protein] synthase [Mycobacterium tuberculosis], encoded by kasA (Rv2245)
60. a (7Z)-3-oxohexacos-7-enoyl-[acp] + NADPH + H+ => a (3R,7Z)-3-hydroxyhexacos-7-enoyl-[acp] + NADP+ (EC 1.1.1.M9; RXN1G-364)
   enzyme: cis-delta7-3-oxo-C26:1-[acp] reductase [Mycobacterium tuberculosis], encoded by fabG1 (MT1530)
61. a (3R,7Z)-3-hydroxyhexacos-7-enoyl-[acp] => a (2E,7Z)-hexacosa-2,7-dienoyl-[acp] + H2O (EC 4.2.1.M1; RXN1G-420)
   enzyme: cis-delta7-3-hydroxyC26:1-[acyl-carrier protein] dehydratase [Mycobacterium tuberculosis], encoded by hadA (Rv0635) + hadB (P96927)
62. a (2E,7Z)-hexacosa-2,7-dienoyl-[acp] + NADH + H+ => a (7Z)-hexacos-7-enoyl-[acp] + NAD+ (EC 1.3.1.118; RXN1G-37)
   enzyme: trans-delta2-cis-delta7-C26:2-[acp]:NADH+ oxidoreductase [Mycobacterium tuberculosis], encoded by inhA (Rv1484)
63. a (7Z)-hexacos-7-enoyl-[acp] + a malonyl-[acp] + H+ => a (9Z)-3-oxooctacos-9-enoyl-[acp] + a soluble [acyl-carrier protein] + CO2 (EC 2.3.1.293; RXN1G-218)
   enzyme: cis-delta9-3-oxo-C28:1-[acyl-carrier protein] synthase [Mycobacterium tuberculosis], encoded by kasA (Rv2245)
64. a (9Z)-3-oxooctacos-9-enoyl-[acp] + NADPH + H+ => a cis-delta9-3-hydroxyC28:1-[acp] + NADP+ (EC 1.1.1.M9; RXN1G-240)
   enzyme: cis-delta9-3-oxo-C28:1-[acp] reductase [Mycobacterium tuberculosis], encoded by fabG1 (MT1530)
65. a cis-delta9-3-hydroxyC28:1-[acp] => a trans-delta2-cis-delta9-C28:2-[acp] + H2O (EC 4.2.1.M1; RXN1G-266)
   enzyme: cis-delta9-3-hydroxyC28:1-[acyl-carrier protein] dehydratase [Mycobacterium tuberculosis], encoded by hadA (Rv0635) + hadB (P96927)
66. a trans-delta2-cis-delta9-C28:2-[acp] + NADH + H+ => a cis-delta9-C28:1-[acp] + NAD+ (EC 1.3.1.118; RXN1G-285)
   enzyme: trans-delta2-cis-delta9-C28:2-[acp]:NADH+ oxidoreductase [Mycobacterium tuberculosis], encoded by inhA (Rv1484)
67. a cis-delta9-C28:1-[acp] + a malonyl-[acp] + H+ => a cis-delta11-3-oxo-C30:1-[acp] + a soluble [acyl-carrier protein] + CO2 (EC 2.3.1.293; RXN1G-138)
   enzyme: cis-delta11-3-oxo-C30:1-[acyl-carrier protein] synthase [Mycobacterium tuberculosis], encoded by kasA (Rv2245)
68. a cis-delta11-3-oxo-C30:1-[acp] + NADPH + H+ => a cis-delta11-3-hydroxyC30:1-[acp] + NADP+ (EC 1.1.1.M9; RXN1G-163)
   enzyme: cis-delta11-3-oxo-C30:1-[acp] reductase [Mycobacterium tuberculosis], encoded by fabG1 (MT1530)
69. a cis-delta11-3-hydroxyC30:1-[acp] => a trans-delta2-cis-delta11-C30:2-[acp] + H2O (EC 4.2.1.M1; RXN1G-188)
   enzyme: cis-delta11-3-hydroxyC30:1-[acyl-carrier protein] dehydratase [Mycobacterium tuberculosis], encoded by hadA (Rv0635) + hadB (P96927)
70. a trans-delta2-cis-delta11-C30:2-[acp] + NADH + H+ => a cis-delta11-C30:1-[acp] + NAD+ (EC 1.3.1.118; RXN1G-210)
   enzyme: trans-delta2-cis-delta11-C30:2-[acp]:NADH+ oxidoreductase [Mycobacterium tuberculosis], encoded by inhA (Rv1484)
71. a cis-delta11-C30:1-[acp] + a malonyl-[acp] + H+ => a cis-delta13-3-oxo-C32:1-[acp] + a soluble [acyl-carrier protein] + CO2 (EC 2.3.1.293; RXN1G-236)
   enzyme: cis-delta13-3-oxo-C32:1-[acyl-carrier protein] synthase [Mycobacterium tuberculosis], encoded by kasA (Rv2245)
72. a cis-delta13-3-oxo-C32:1-[acp] + NADPH + H+ => a cis-delta13-3-hydroxyC32:1-[acp] + NADP+ (EC 1.1.1.M9; RXN1G-260)
   enzyme: cis-delta13-3-oxo-C32:1-[acp] reductase [Mycobacterium tuberculosis], encoded by fabG1 (MT1530)
73. a cis-delta13-3-hydroxyC32:1-[acp] => a trans-delta2-cis-delta13-C32:2-[acp] + H2O (EC 4.2.1.M1; RXN1G-279)
   enzyme: cis-delta13-3-hydroxyC32:1-[acyl-carrier protein] dehydratase [Mycobacterium tuberculosis], encoded by hadA (Rv0635) + hadB (P96927)
74. a trans-delta2-cis-delta13-C32:2-[acp] + NADH + H+ => a cis-delta13-C32:1-[acp] + NAD+ (EC 1.3.1.118; RXN1G-299)
   enzyme: trans-delta2-cis-delta13-C32:2-[acp]:NADH+ oxidoreductase [Mycobacterium tuberculosis], encoded by inhA (Rv1484)
75. a cis-delta13-C32:1-[acp] + a malonyl-[acp] + H+ => a cis-delta15-3-oxo-C34:1-[acp] + a soluble [acyl-carrier protein] + CO2 (EC 2.3.1.293; RXN1G-324)
   enzyme: cis-delta15-3-oxo-C34:1-[acyl-carrier protein] synthase [Mycobacterium tuberculosis], encoded by kasA (Rv2245)
76. a cis-delta15-3-oxo-C34:1-[acp] + NADPH + H+ => a cis-delta15-3-hydroxyC34:1-[acp] + NADP+ (EC 1.1.1.M9; RXN1G-358)
   enzyme: cis-delta15-3-oxo-C34:1-[acp] reductase [Mycobacterium tuberculosis], encoded by fabG1 (MT1530)
77. a cis-delta15-3-hydroxyC34:1-[acp] => a trans-delta2-cis-delta15-C34:2-[acp] + H2O (EC 4.2.1.M1; RXN1G-377)
   enzyme: cis-delta15-3-hydroxyC34:1-[acyl-carrier protein] dehydratase [Mycobacterium tuberculosis], encoded by hadA (Rv0635) + hadB (P96927)
78. a trans-delta2-cis-delta15-C34:2-[acp] + NADH + H+ => a cis-delta15-C34:1-[acp] + NAD+ (EC 1.3.1.118; RXN1G-396)
   enzyme: trans-delta2-cis-delta15-C34:3-[acp]:NADH+ oxidoreductase [Mycobacterium tuberculosis], encoded by inhA (Rv1484)
79. a cis-delta15-C34:1-[acp] + a malonyl-[acp] + H+ => a cis-delta17-3-oxo-C36:1-[acp] + a soluble [acyl-carrier protein] + CO2 (EC 2.3.1.293; RXN1G-840)
   enzyme: cis-delta17-3-oxo-C36:1-[acyl-carrier protein] synthase [Mycobacterium tuberculosis], encoded by kasA (Rv2245)
80. a cis-delta17-3-oxo-C36:1-[acp] + NADPH + H+ => a cis-delta17-3-hydroxyC36:1-[acp] + NADP+ (EC 1.1.1.M9; RXN1G-881)
   enzyme: cis-delta17-3-oxo-C36:1-[acp] reductase [Mycobacterium tuberculosis], encoded by fabG1 (MT1530)
81. a cis-delta17-3-hydroxyC36:1-[acp] => a trans-delta2-cis-delta17-C36:2-[acp] + H2O (EC 4.2.1.M1; RXN1G-912)
   enzyme: cis-delta17-3-hydroxyC36:1-[acyl-carrier protein] dehydratase [Mycobacterium tuberculosis], encoded by hadA (Rv0635) + hadB (P96927)
